A drug group

## Class
* Hypolipidemic agent
* DG01946  Hypolipidemic agent
* DG01660  HMG-CoA reductase inhibitor
* Metabolizing enzyme substrate
* DG01642  CYP2C9 substrate
* DG01633  CYP3A/CYP3A4 substrate
* DG02913  CYP3A4 substrate
* Metabolizing enzyme inhibitor
* DG01643  CYP2C9 inhibitor
* Transporter substrate
* DG02856  SLCO1B1 substrate
* Transporter inhibitor
* DG02882  ABCB11 inhibitor

This drug group is Fluvastatin.
KEGG drug group DG00354

## Members
* D07983  Fluvastatin (INN)
* D00892  Fluvastatin sodium (JAN/USP)  <JP/US>

## Comment
* ATC code: C10AA04
